3,5,6-trichloropyridin-2-ol/2,4,6-trichlorophenol monooxygenase
KEGG ortholog K24293
Symbol: tcpA
EC: 1.14.14.172, 1.14.14.173

## Reactions catalysed
- 2,4,6-Trichlorophenol + FADH2 + Oxygen <=> 2,6-Dichloro-p-benzoquinone + FAD + H2O + Cl- (R05449)

## Pathways
- Chlorocyclohexane and chlorobenzene degradation (map00361)
- Microbial metabolism in diverse environments (map01120)

## Functional classification
- Enzymes > 1. Oxidoreductases > 1.14  Acting on paired donors, with incorporation or reduction of molecular oxygen > 1.14.14  With reduced flavin or flavoprotein as one donor, and incorporation of one atom of oxygen into the other donor > 1.14.14.172  3,5,6-trichloropyridin-2-ol monooxygenase
- Enzymes > 1. Oxidoreductases > 1.14  Acting on paired donors, with incorporation or reduction of molecular oxygen > 1.14.14  With reduced flavin or flavoprotein as one donor, and incorporation of one atom of oxygen into the other donor > 1.14.14.173  2,4,6-trichlorophenol monooxygenase

## Cross-references
- COG: COG2368

## References
- Li J et al. Novel gene clusters and metabolic pathway involved in 3,5,6-trichloro-2-pyridinol degradation by Ralstonia sp. strain T6. Appl Environ Microbiol 79:7445-53 (2013) doi:10.1128/AEM.01817-13
- Louie TM et al. Genetic and biochemical characterization of a 2,4,6-trichlorophenol degradation pathway in Ralstonia eutropha JMP134. J Bacteriol 184:3492-500 (2002) doi:10.1128/jb.184.13.3492-3500.2002
